trans-3-C16-CoA (cpd16845) in ModelSEED biochemistry

Formed in:
- NADPH + H+ + trans-2-C161-CoA <=> NADP + trans-3-C16-CoA (rxn13087)
Consumed in:
- trans-3-C16-CoA <=> trans-2-C16-CoA (rxn12885)